A glycan

Properties
- Mass: 1885.8
- Composition: (Gal)1 (GlcNAc)6 (Man)3

The glycan described above: (Gal)1 (GlcNAc)6 (Man)3
KEGG glycan G04790

Cross-references
- CCSD
- GlyTouCan: G89532GI
- JCGGDB: JCGG-STR011202
